Pathway: phosphonate biosynthesis
Organism: Lancefieldella rimae (strain ATCC 49626 / DSM 7090 / CCUG 31168 / NBRC 15546 / VPI D140H-11A) (Atopobium rimae)

Class: Phosphorus metabolism

Member: 2-aminoethylphosphonate cytidylyltransferase, gene pntC, UniProt B9CM12, EC 2.7.7.107
  (2-aminoethyl)phosphonate + CTP => CMP-(2-aminoethyl)phosphonate + diphosphate [RHEA:63448] PMID:31420548
  Cofactors: Mg(2+)
  Evidence for the pathway: curator inference (PMID:31420548)
